MNXR174705: monosaccharide-transporting ATPase

Reaction: H(+) [side 1] + ADP [side 1] + alpha-L-lyxopyranose [side 1] + phosphate [side 1] = ATP [side 1] + alpha-L-lyxopyranose [side 2] + H2O [side 1]
Mass and charge balanced. Transport between compartments.
Compounds:
- H(+) (MNXM1; mnx:PROTON), H, charge 1, SMILES [H+]
- ADP (MNXM40333; chebi:456216), C10H12N5O10P2, charge -3, SMILES NC1=NC=NC2=C1N=CN2[C@@H]1O[C@H](COP(=O)([O-])OP(=O)([O-])[O-])[C@@H](O)[C@H]1O
- alpha-L-lyxopyranose (MNXM89497; chebi:148940), C5H10O5, charge 0, SMILES O[C@@H]1[C@H](O)[C@@H](O)CO[C@H]1O
- phosphate (MNXM9; chebi:43474), HO4P, charge -2, SMILES [H]OP(=O)([O-])[O-]
- ATP (MNXM3; chebi:30616), C10H12N5O13P3, charge -4, SMILES NC1=NC=NC2=C1N=CN2[C@@H]1O[C@H](COP(=O)([O-])OP(=O)([O-])OP(=O)([O-])[O-])[C@@H](O)[C@H]1O
- H2O (WATER; mnx:WATER), H2O, charge 0, SMILES [H]O[H]
EC numbers: 3.6.3.17 (Transferred entry: 7.5.2.8)

The same reaction in each source database:
- ModelSEED rxn18383 (monosaccharide-transporting ATPase; 3.6.3.17-RXN.ce.metaexp.CPD-11897_CPD-11897; ATP phosphohydrolase (monosaccharide-importing)): H2O [inside] + ATP [inside] + alpha-L-lyxopyranose [outside] = ADP [inside] + Phosphate [inside] + H+ [inside] + alpha-L-lyxopyranose [inside]
